CGN: pathway-derived functional interactions
Reactome functional interaction network. Organism: Homo sapiens.

- CGN is functionally linked, without direction, to [same complex, shared input] FKBP1A, RPS27A, SMURF1, TGFB1, TGFBR1, TGFBR2, UBA52, UBB, UBC.
- CGN is functionally linked, without direction, to [same complex] ARHGEF18, F11R, PARD3, PARD6A, PRKCZ, RHOA.